2-hydroxy-2-methylbutyric acid
Homo sapiens, Comparative Toxicogenomics Database, MeSH C521666

Effects on cell and tissue processes:
- [sodium arsenite affects lipid metabolic process] which results in increased abundance of 2-hydroxy-2-methylbutyric acid, in Hep G2 Cells (PMID 38734222)
